EC 1.1.99.7: lactate-malate transhydrogenase (BRENDA)
Reaction: (S)-lactate + oxaloacetate = pyruvate + malate
Class: Oxidoreductases > Acting on the CH-OH group of donors > With unknown physiological acceptors
Synonyms: malate-lactate transhydrogenase, transhydrogenase, lactate-malate
KEGG pathways: Pyruvate metabolism

Protein:
- no activity in Escherichia coli, no activity in Propionibacterium shermanii, Veillonella parvula [Allen 1966, Allen 1969, Allen 1973, Dolin 1969]
- formerly named as Micrococcus lactilyticus; Veillonella parvula [Allen 1966, Allen 1972, Allen 1982, Dolin 1968]

Reaction and mechanism:
- (S)-lactate + oxaloacetate = pyruvate + malate (mechanism); Veillonella parvula [Allen 1972, Allen 1982]

Natural substrates and products:
- (S)-lactate + oxaloacetate <=> malate + pyruvate; Veillonella parvula [Allen 1966, Dolin 1968]
- (S)-lactate + oxaloacetate; comment, then products: first step in fermentation of lactate malate + pyruvate; Veillonella parvula [Allen 1969]

Substrates and products:
- (S)-lactate + oxaloacetate -> malate + pyruvate; Veillonella parvula [Allen 1982, Dolin 1969]
- (S)-lactate + oxaloacetate 50% higher specific activity with malate and pyruvate as substrates; products: malate + pyruvate; Veillonella parvula [Allen 1969]
- (S)-lactate + oxaloacetate <=> malate + pyruvate; Veillonella parvula [Allen 1972, Allen 1973]
- (S)-lactate + oxaloacetate <=> malate + pyruvate (catalyzes hydrogen transfer from C3 or C4(S)-2-hydroxy acids to 2-oxo-acids, hydrogen donors: L-malate, DL-lactate and DL-alpha-hydroxybutyrate, low activity with: DL-alpha-hydroxyglutarate, DL-alpha-hydroxyvalerate, DL-beta-hydroxybutyrate and DL-alpha-hydroxycaprylate, hydrogen acceptors: oxalacetate, low activity with: alpha-ketoglutarate, alpha-ketocaprylate); Veillonella parvula [Allen 1966]
- (S)-lactate + oxaloacetate <=> malate + pyruvate (keto-tautomer is the enzymatically active form of oxalacetate); Veillonella parvula [Dolin 1968]
- (S)-lactate + oxaloacetate first step in fermentation of lactate; products: malate + pyruvate; Veillonella parvula [Allen 1969]
- pyruvate + L-malate <=> (S)-lactate + oxaloacetate; Veillonella parvula [Allen 1966]

Cofactors:
- NAD+ (NAD+/NADH equivalent binding weight is 35000 Da); Veillonella parvula [Allen 1973]
- NAD+ (prosthetic group); Veillonella parvula [Allen 1972]
- NAD+ (tightly bound in the active centre); Veillonella parvula [Allen 1966, Allen 1982]
- NADH; Veillonella parvula [Allen 1966, Allen 1972, Allen 1973, Allen 1982]

Metals and ions:
- no metal ion required; Veillonella parvula [Allen 1969]

Inhibitors (-):
- non-specific inhibition by high ionic strength; Veillonella parvula [Dolin 1969]
- acetate; Veillonella parvula [Dolin 1969]
- KCl; Veillonella parvula [Dolin 1969]
- Lactate; Veillonella parvula [Dolin 1969]
- malate; Veillonella parvula [Dolin 1969]
- oxaloacetate; Veillonella parvula [Dolin 1969]
- p-hydroxymercuribenzoate; Veillonella parvula [Allen 1966]
- pyruvate; Veillonella parvula [Dolin 1969]

KM:
- 0.05 mM for oxaloacetate; Veillonella parvula [Allen 1966]
- 1.4 mM for L-malate; Veillonella parvula [Allen 1966]
- 1.9 mM for L-lactate; Veillonella parvula [Allen 1966]
- 2.4 mM for pyruvate; Veillonella parvula [Allen 1966]

Specific activity:
- 117 µmol/min/mg; Veillonella parvula [Allen 1966]
- 265 µmol/min/mg; Veillonella parvula [Allen 1973]
- 368 µmol/min/mg; Veillonella parvula [Allen 1972, Allen 1982]

Subunits:
- dimer (2 * 30000-43000, SDS-PAGE); Veillonella parvula [Allen 1973, Allen 1982]
- trimer or tetramer (3 (or 4) * 30000, sucrose gradient centrifugation of succinylated and urea solubilized enzyme); Veillonella parvula [Allen 1972]

Molecular weight:
- 30000 Da (3 (or 4) * 30000, sucrose gradient centrifugation of succinylated and urea solubilized enzyme); Veillonella parvula [Allen 1972]
- 70000 Da; Veillonella parvula [Allen 1982]
- 70000 Da (sedimentation-diffusion and high-speed equilibrium methods); Veillonella parvula [Allen 1973]
- 99000 100000 sucrose density gradient studies; Veillonella parvula [Allen 1969]
- 99000-100000 Da (sucrose density gradient studies); Veillonella parvula [Allen 1966, Allen 1972]

pH optimum:
- 7.5-8.5; Veillonella parvula [Allen 1966]

pH range:
- 6.3-9.5 (about 50% of maximal activity at pH 6.3 and 9.5); Veillonella parvula [Allen 1966]

Temperature optimum:
- 23 °C (assay at); Veillonella parvula [Allen 1966]
- 25 °C (assay at); Veillonella parvula [Allen 1982]

Storage:
- -15°C, as ammonium sulfate suspension, about 10-20 mg of protein per ml, 40% loss of activity after 1 year; Veillonella parvula [Allen 1969]
- -20°C, pH 7.4; Veillonella parvula [Allen 1982]

Purification:
- DEAE-cellulose, DEAE-Sephadex; Veillonella parvula [Allen 1969]

Organism:
- formerly named as Micrococcus lactilyticus; Veillonella parvula [Allen 1969]

Specific activity (µmol/min/mg):
- 117; Veillonella parvula [Allen 1969]

pH Optimum:
- 7.5 8.5; Veillonella parvula [Allen 1969]

pH Range:
- 6.3 9.5 about 50% of maximal activity at pH 6.3 and 9.5; Veillonella parvula [Allen 1969]

References:
[Allen 1966] Allen, S.H.G. The isolation and characterization of malate-lactate transhydrogenase from Micrococcus lactilyticus (1966), J. Biol. Chem., 241, 5266-5275.
[Allen 1969] Allen, S.H.G. Malate-lactate transhydrogenase from Micrococcus lactilyticus (1969), Methods Enzymol., 13, 262-269.
[Allen 1972] Allen, S.H.G.; Patil, J.R. Studies on the structure and mechanism of action of the malate-lactate transhydrogenase (1972), J. Biol. Chem., 247, 909-916.
[Allen 1973] Allen, S.H.G. Molecular weight and subunit structure of the malate-lactate transhydrogenase (1973), Eur. J. Biochem., 35, 338-345.
[Allen 1982] Allen, S.H.G. Lactate-oxaloacetate transhydrogenase from Veillonella alcalescens (1982), Methods Enzymol., 89, 367-376.
[Dolin 1969] Dolin, M.I. Kinetics of malic-lactic transhydrogenase. Abortive complex formation with substrates and products (1969), J. Biol. Chem., 244, 5273-5285.
[Dolin 1968] Dolin, M.I. Kinetics of malic-lactic transhydrogenase. Effect of the keto-enol tautomerism of oxalacetate on the kinetics of oxalacetate formation and utilization (1968), J. Biol. Chem., 243, 3916-3923.